The Leukotoxin Secretion Morphogenesis Protein C (MorC) Family (TC 9.B.22)
============================================================

Transporter Classification Database family. Class 9: Incompletely Characterized Transport Systems; subclass 9.B: Putative transport proteins.

Gram-negative bacteria display either a flat or an irregular outer membrane. The periodontal pathogen Aggregatibacter (Actinobacillus) actinomycetemcomitans has an irregular outer membrane. Gallant et al., 2008 have identified a gene that is associated with the biogenesis of this morphology. The gene is part of a three-gene operon and codes for a 141-kDa protein designated morphogenesis protein C (MorC), which is conserved in several gram-negative bacteria including Haemophilus influenzae and Pasteurella multocida. Insertional inactivation of this gene resulted in the conversion of an irregularly shaped membrane to a flat membrane. Associated with this morphological change were the autoaggregation of the bacteria during planktonic growth and a concomitant increase in the surface hydrophobicity of the bacterium. The absence of MorC also resulted in the loss of the secretion of leukotoxin but not of ltxA transcription. MorC apparently is critical for membrane morphology and leukotoxin secretion in A. actinomycetemcomitans (Gallant et al., 2008).

The presumed transport reaction catalyzed by MorC is: Leukotoxin (in) → Leukotoxin (out)